OptFlux repository model iCyn731: Ubiquinone and other terpenoid-quinone biosynthesis
Organism: an organism that the file does not name
12 reactions and 18 genes.
The model file names no subsystems; reactions are grouped by the subsystem or pathway that their identifiers have in BiGG, VMH, KEGG or MetaCyc, so a group may be only a fragment of its pathway.

1. Chorismate hydroxymutase (rxn01258), EC 5.4.99.6
   Chorismate <=> Isochorismate  (cytosol)
   Genes: Cyan7425_5120

2. 2-succinyl-5-enolpyruvyl-6-hydroxy-3-cyclohexene-1-carboxylate (rxn11702), EC 2.2.1.9
   2-Oxoglutarate + H+ + Isochorismate => CO2 + 2-Succinyl-5-enolpyruvyl-6-hydroxy-3-cyclohexene-1-carboxylate  (cytosol)
   Genes: Cyan7425_4123

3. 2-succinyl-6-hydroxy-2,4-cyclohexadiene-1-carboxylate synthase (rxn11703), EC 4.2.99.20
   2-Succinyl-5-enolpyruvyl-6-hydroxy-3-cyclohexene-1-carboxylate => Pyruvate + SHCHC  (cytosol)
   Genes: Cyan7425_4122

4. O-succinylbenzoate-CoA synthase (rxn02832), EC 4.2.1.113
   SHCHC => H2O + Succinylbenzoate  (cytosol)
   Genes: Cyan7425_2232

5. O-Succinylbenzoate:CoA ligase (AMP-forming) (rxn02831), EC 6.2.1.26
   ATP + CoA + Succinylbenzoate => PPi + AMP + Succinylbenzoyl-CoA  (cytosol)
   Genes: Cyan7425_2233

6. L-Tyrosine:2-oxoglutarate aminotransferase (rxn00527), EC 2.6.1.5
   2-Oxoglutarate + L-Tyrosine <=> L-Glutamate + p-hydroxyphenylpyruvate  (cytosol)
   Genes: Cyan7425_4061 or Cyan7425_1578

7. 4-Hydroxyphenylpyruvate:oxygen oxidoreductase (rxn01827), EC 1.13.11.27
   O2 + p-hydroxyphenylpyruvate => CO2 + Homogentisate  (cytosol)
   Genes: Cyan7425_5219

8. 1,4-dihydroxy-2-naphthoate phytyltransferase (rxn04673), EC 2.5.1.-
   NAD + 1-4-Dihydroxy-2-naphthoate + Phytyl diphosphate <=> NADH + PPi + CO2 + Demethylphylloquinone  (cytosol)
   Genes: Cyan7425_5119

9. demethylphylloquinone methyltransferase (rxn04674), EC 2.1.1.-
   S-Adenosyl-L-methionine + Demethylphylloquinone => H+ + S-Adenosyl-homocysteine + Vitamin K1  (cytosol)
   Genes: Cyan7425_3376 or Cyan7425_1836 or Cyan7425_0295 or Cyan7425_4009 or Cyan7425_2785

10. 2-octaprenyl-6-hydroxyphenol methylase (rxn03395), EC 2.1.1.64
   S-Adenosyl-L-methionine + 2-Octaprenyl-6-hydroxyphenol <=> H+ + S-Adenosyl-homocysteine + 2-Octaprenyl-6-methoxyphenol  (cytosol)
   Genes: Cyan7425_1999 or Cyan7425_3237 or Cyan7425_5075

11. S-adenosyl-L-methionine:gamma-tocopherol 5-O-methyltransferase (rxn05004), EC 2.1.1.95
   S-Adenosyl-L-methionine + gamma-Tocopherol => H+ + S-Adenosyl-homocysteine + Vitamin E  (cytosol)
   Genes: Cyan7425_3207 or Cyan7425_3207

12. rxn07335, EC 2.1.1.95
   S-Adenosyl-L-methionine + delta-Tocopherol => H+ + S-Adenosyl-homocysteine + beta-Tocopherol  (cytosol)
   Genes: Cyan7425_3207 or Cyan7425_3207

Genes: Cyan7425_5120, Cyan7425_2233, Cyan7425_2232, Cyan7425_4123, Cyan7425_5219, Cyan7425_4061, Cyan7425_1578, Cyan7425_5119, Cyan7425_3376, Cyan7425_1836, Cyan7425_0295, Cyan7425_4009, Cyan7425_2785, Cyan7425_4122, Cyan7425_3207, Cyan7425_1999, Cyan7425_3237, Cyan7425_5075